Differential gene coexpression by survival status
Integrating pulmonary and systemic transcriptomes to characterize lung injury after pediatric hematopoietic stem cell transplant. Emma M. Pearce, et al. JCI Insight. 2025 Jul 22;10(17). PMC12487673, F4

(A) Network of genes coexpressed in BAL of nonsurvivors (right) but not coexpressed in survivors (left). Examples of hubs genes (CEACAM6, CXCL17, NFAM1) are shown. Examples of differentially coexpressed genes linked to each hub gene are shown (e.g., CEACAM6-FN1 coexpression) to illustrate differential gene-expression. To the right, pathway enrichment for hub genes are shown. (B) Network of genes coexpressed in peripheral blood of nonsurvivors (right) but not coexpressed in survivors (left). Examples of hub genes (ZNF707, GARRE1, TMEM86B) are shown. Examples of differentially coexpressed genes linked to each hub gene are shown (e.g., ZNF707-BUB1B coexpression) to illustrate differential gene-expression. To the right, pathway enrichment for hub genes are shown

Candidate Homo sapiens genes, from OCR of the figure and alias matching: CDK4, BCAM, BUB1B, BMP2, MYD88, FN1, CEACAM6, CXCL17, NFAM1, MYC, ZNF707, ZNF70, GARRE1, TMEM86B
